Pathway: pentose phosphate pathway
Organism: Desulforapulum autotrophicum (strain ATCC 43914 / DSM 3382 / VKM B-1955 / HRM2) (Desulfobacterium autotrophicum)

Class: Carbohydrate degradation

Sub-pathway: D-glyceraldehyde 3-phosphate and beta-D-fructose 6-phosphate from D-ribose 5-phosphate and D-xylulose 5-phosphate (non-oxidative stage)
Step 2 of 3: Transaldolase, gene tal (HRM2_27510), UniProt C0QIA5, EC 2.2.1.2
  D-sedoheptulose 7-phosphate + D-glyceraldehyde 3-phosphate = D-erythrose 4-phosphate + beta-D-fructose 6-phosphate [RHEA:17053]
  Location: Cytoplasm
  Evidence for the pathway: by sequence model
